Biology of bone morphogenetic protein signaling pathway in cerebrovascular system
The biology of bone morphogenetic protein signaling pathway in cerebrovascular system. Haishuang Tang, et al. Chin Neurosurg J. 2021;7:36. PMC8408949, F1

Overview of the BMP signaling pathway. BMPRI and BMPRII are located in the plasma membrane, composed of intracellular domain, transmembrane domain, and extracellular domain, and the intracellular domain possesses serine threonine kinase activity. BMPRI and BMPRII together with BMPs form heterotetrameric complex and translate signal to nucleus. This process can be inhibited by inhibitory Smad. Besides Smad pathway, non-Smad pathway, such as MAPK pathway, can also participate the BMP signal. All the effectors will finally lead to the induction of targeted gene expression

Automatic matches of the figure's words to Homo sapiens gene names (unchecked): SMAD5, SMAD1, TF, SMAD4
Automatic matches of the figure's words to Mus musculus gene names (unchecked): Smad5, Smad1, Smad4
